Atractyloside
Homo sapiens, Comparative Toxicogenomics Database, MeSH D001278

Atractyloside results in decreased activity of protein:
- SLC25A5 (PMID 26746582)
